Sco-GEM: superpathway of menaquinol-8 biosynthesis II
Organism: Streptomyces coelicolor A3(2)
3 reactions and 4 genes.
The model file names no subsystems; reactions are grouped by the subsystem or pathway that their identifiers have in BiGG, VMH, KEGG or MetaCyc, so a group may be only a fragment of its pathway.

- chorismate -> 3-[(1-carboxyvinyl)oxy]benzoate + H2O in the cytoplasm. chorismate dehydratase (EC 4.2.1.151), encoded by SCD35.13.
- 3-[(1-carboxyvinyl)oxy]benzoate + S-Adenosyl-L-methionine + H2O -> 6-amino-6-deoxyfutalosine + H+ + Bicarbonate + L-Methionine in the cytoplasm. aminodeoxyfutalosine synthase (EC 2.5.1.120), encoded by G_SCO4494.
- 6-amino-6-deoxyfutalosine + H2O + H+ -> futalosine + Ammonium in the cytoplasm. 6-aminodeoxyfutalosine deaminase (EC 3.5.4.40), encoded by SCO4644 or SC6A9.05.